A KEGG ortholog group

## Reactions catalysed
  Dimethyl sulfide + 2 Ferricytochrome c2 + H2O <=> Dimethyl sulfoxide + 2 Ferrocytochrome c2 + 2 H+ (R09500)

## Pathways
  Sulfur metabolism (map00920)
  Metabolic pathways (map01100)
  Microbial metabolism in diverse environments (map01120)

## Functional classification
  Enzymes > 1. Oxidoreductases > 1.8  Acting on a sulfur group of donors > 1.8.2  With a cytochrome as acceptor > 1.8.2.4  dimethyl sulfide:cytochrome c2 reductase

This ortholog is dimethylsulfide dehydrogenase subunit alpha.
KEGG ortholog K16964
Symbol: ddhA
EC: 1.8.2.4

## References
  McDevitt CA et al. Molecular analysis of dimethyl sulphide dehydrogenase from Rhodovulum sulfidophilum: its place in the dimethyl sulphoxide reductase family of microbial molybdopterin-containing enzymes. Mol Microbiol 44:1575-87 (2002) doi:10.1046/j.1365-2958.2002.02978.x
  Thorell HD et al. A gene cluster for chlorate metabolism in Ideonella dechloratans. Appl Environ Microbiol 69:5585-92 (2003) doi:10.1128/AEM.69.9.5585-5592.2003
